Pathway: astaxanthin biosynthesis
Organism: Haematococcus lacustris (Green alga) (Haematococcus pluvialis)

Class: Carotenoid biosynthesis

Member: Beta-carotene ketolase, UniProt Q39982, EC 1.14.99.63
  all-trans-beta-carotene + 2 AH2 + 2 O2 = echinenone + 2 A + 3 H2O [RHEA:55660]
  echinenone + 2 AH2 + 2 O2 = canthaxanthin + 2 A + 3 H2O [RHEA:55664]
